Sensory receptors
Organism: Homo sapiens
Source: GPCRdb, family

Members (36):
OPN1LW, OPN1MW, OPN1SW, OPN3, OPN4, OPN5, RHO, RRH, TAS1R1, TAS1R2, TAS1R3, TAS2R1, TAS2R10, TAS2R13, TAS2R14, TAS2R16, TAS2R19, TAS2R20, TAS2R3, TAS2R30, TAS2R31, TAS2R38, TAS2R39, TAS2R4, TAS2R40, TAS2R41, TAS2R42, TAS2R43, TAS2R45, TAS2R46, TAS2R5, TAS2R50, TAS2R60, TAS2R7, TAS2R8, TAS2R9